Hspa1a (MGI:MGI:96244)
Organism: Mus musculus
Type: Gene Ontology causal activity model

Annotated activities:
- Hspa1a has double-stranded RNA binding [PMID 21266579]
- Hspa1a acts causally upstream of or within telomere maintenance [PMID 14701760]
- Hspa1a acts causally upstream of or within response to heat [PMID 14701760]
- Hspa1a acts causally upstream of or within DNA repair [PMID 14701760]
Other statements:
- Hspa1a (located in cytoplasm) [PMID 16906134]
- Hspa1a (located in mitochondrion) [PMID 18385140]